MNXR99866: Glycerol-3-phosphate acyltransferase (C18 1)

Reaction: 1-octadec-9-enoyl-sn-glycerol 3-phosphate (MNXM145555) + acyl carrier protein = Cis-octadec-9-enoyl-[acyl-carrier protein] (n-C18 1) (MNXM147065) + sn-glycerol 3-phosphate (MNXM66)
Not balanced or not checked.
Compounds:
- 1-octadec-9-enoyl-sn-glycerol 3-phosphate (MNXM145555; biggM:1odec9eg3p)
- acyl carrier protein (named as in the source reaction)
- Cis-octadec-9-enoyl-[acyl-carrier protein] (n-C18 1) (MNXM147065; biggM:octe_9_ACP)
- sn-glycerol 3-phosphate (MNXM66; chebi:57597), C3H7O6P, charge -2, SMILES O=P([O-])([O-])OC[C@H](O)CO

The same reaction in each source database:
- BiGG G3PAT181_9 (Glycerol-3-phosphate acyltransferase (C18 1)): Acyl carrier protein + 1-octadec-9-enoyl-sn-glycerol 3-phosphate = Glycerol 3-phosphate + Cis-octadec-9-enoyl-[acyl-carrier protein] (n-C18 1)
